L-serine biosynthesis in Mus musculus (Mouse)

Class: Amino-acid biosynthesis

Sub-pathway: L-serine from 3-phospho-D-glycerate
Step 1 of 3: D-3-phosphoglycerate dehydrogenase, gene Phgdh, UniProt Q61753, EC 1.1.1.95
  (2R)-3-phosphoglycerate + NAD(+) = 3-phosphooxypyruvate + NADH + H(+) [RHEA:12641]
Step 2 of 3: Phosphoserine aminotransferase, gene Psat1, UniProt Q99K85, EC 2.6.1.52
  O-phospho-L-serine + 2-oxoglutarate = 3-phosphooxypyruvate + L-glutamate [RHEA:14329]
  Cofactors: pyridoxal 5'-phosphate
  Evidence for the pathway: by similarity
Step 3 of 3: Phosphoserine phosphatase, gene Psph, UniProt Q99LS3, EC 3.1.3.3
  O-phospho-L-serine + H2O => L-serine + phosphate [RHEA:21208]
  O-phospho-D-serine + H2O => D-serine + phosphate [RHEA:24873]
  Cofactors: Mg(2+)
  Location: Cytoplasm, cytosol
  Function: Catalyzes the last irreversible step in the biosynthesis of L-serine from carbohydrates, the dephosphorylation of O-phospho-L-serine to L-serine. L-serine can then be used in protein synthesis, to produce other amino acids, in nucleotide metabolism or in glutathione synthesis, or can be racemized to D-serine, a neuromodulator. May also act on O-phospho-D-serine.
  Evidence for the pathway: by similarity
